OptFlux repository model iAL1006: Phenylalanine, tyrosine and tryptophan biosynthesis
Organism: an organism that the file does not name
48 reactions and 63 genes.

1. L-phenylalanine:2-oxoglutarate aminotransferase, EC 2.6.1.57
   L-phenylalanine_C9H11NO2 + 2-oxoglutarate_C5H6O5 <=> keto-phenylpyruvate_C9H8O3 + L-glutamate_C5H9NO4  (cytosol)
   Genes: Pc12g11860 or Pc22g05940

2. L-tyrosine:2-oxoglutarate aminotransferase, EC 2.6.1.5
   2-oxoglutarate_C5H6O5 + L-tyrosine_C9H11NO3 <=> L-glutamate_C5H9NO4 + 3-(4-hydroxyphenyl)pyruvate_C9H8O4  (cytosol)
   Genes: Pc22g05940

3. 4-hydroxyphenylpyruvate:oxygen oxidoreductase (hydroxylating,decarboxylating), EC 1.13.11.27
   O2_O2 + 3-(4-hydroxyphenyl)pyruvate_C9H8O4 => homogentisate_C8H8O4 + CO2_CO2  (cytosol)
   Genes: ((Pc12g13180 or Pc13g08330) or Pc12g09060) or Pc22g07130

4. homogentisate:oxygen 1,2-oxidoreductase (decyclizing), EC 1.13.11.5
   O2_O2 + homogentisate_C8H8O4 => 4-maleylacetoacetate_C8H8O6  (cytosol)
   Genes: Pc12g09040 or Pc21g22500

5. maleylacetoacetate isomerase, EC 5.2.1.2
   4-maleylacetoacetate_C8H8O6 <=> 4-fumarylacetoacetate_C8H8O6  (cytosol)
   Genes: Pc12g09020

6. 4-fumarylacetoacetate fumarylhydrolase, EC 3.7.1.2
   H2O_H2O + 4-fumarylacetoacetate_C8H8O6 => fumarate_C4H4O4 + acetoacetate_C4H6O3  (cytosol)
   Genes: Pc12g09030 or Pc12g14070

7. 2-amino-3-carboxymuconate semialdehyde carboxy-lyase, EC 4.1.1.45
   2-amino-3-carboxymuconate semialdehyde_C7H7NO5 => 2-aminomuconic 6-semialdehyde_C6H7NO3 + CO2_CO2  (cytosol)
   Genes: Pc21g07690 or Pc20g02360

8. diamine transaminase, EC 2.6.1.29
   spermidine_C7H19N3 + acetyl-CoA_C23H38N7O17P3S => N1-acetylspermidine_C9H21N3O + coenzyme A_C21H36N7O16P3S  (cytosol)
   Genes: Pc22g13650

9. polyamine oxidase, EC 1.5.3.11
   H2O_H2O + O2_O2 + N1-acetylspermidine_C9H21N3O => N-acetylputrescine_C6H14N2O + H2O2_H2O2 + 3-aminopropanal_C3H7NO  (cytosol)
   Genes: Pc12g08750 or Pc18g02250

10. polyamine oxidase, EC 1.5.3.11
   N-acetylputrescine_C6H14N2O + O2_O2 => 4-aminobutanal_C4H9NO + H2O2_H2O2 + 3-aminopropanal_C3H7NO  (cytosol)
   Genes: Pc12g08750 or Pc18g02250

11. hydrogen-peroxide:hydrogen-peroxide oxidoreductase, EC 1.11.1.6
   2 H2O2_H2O2 => 2 H2O_H2O + O2_O2  (cytosol)
   Genes: (Pc20g06360 or Pc16g11860) or Pc13g06280

12. phosphoenolpyruvate:D-erythrose-4-phosphate C-(1-carboxyvinyl)transferase (phosphate hydrolysing, 2-carboxy-2-oxoethyl-forming), EC 2.5.1.54
   H2O_H2O + D-erythrose 4-phosphate_C4H9O7P + phosphoenolpyruvate_C3H5O6P => 2-dehydro-3-deoxy-D-arabino-heptonate 7-phosphate_C7H13O10P + phosphate_H3O4P  (cytosol)
   Genes: (Pc21g04710 or Pc22g22180) or Pc18g02920

13. 2-dehydro-3-deoxy-D-arabino-heptonate 7-phosphate phosphate-lyase (cyclyzing), EC 4.2.3.4
   2-dehydro-3-deoxy-D-arabino-heptonate 7-phosphate_C7H13O10P => phosphate_H3O4P + 3-dehydroquinate_C7H10O6  (cytosol)
   Genes: Pc16g12160

14. L-quinate:NAD+ 3-oxidoreductase, EC 1.1.1.24
   NADH_C21H29N7O14P2 + 3-dehydroquinate_C7H10O6 <=> quinate_C7H11O6 + NAD(+)_C21H27N7O14P2  (cytosol)
   Genes: Pc13g08380

15. prephenate:NAD+ oxidoreductase(decarboxylating), EC 1.3.1.12
   prephenate_C10H10O6 + NAD(+)_C21H27N7O14P2 => NADH_C21H29N7O14P2 + 3-(4-hydroxyphenyl)pyruvate_C9H8O4 + CO2_CO2  (cytosol)
   Genes: Pc22g20660

16. phenylethylalcohol:NAD+ oxidoreductase, EC 1.1.1.90
   2-phenylethanol_C8H10O + NAD(+)_C21H27N7O14P2 <=> NADH_C21H29N7O14P2 + phenylacetaldehyde_C8H8O  (cytosol)
   Genes: Pc21g09380 or Pc22g23540

17. 3-dehydroquinate hydro-lyase, EC 4.2.1.10
   3-dehydroquinate_C7H10O6 => H2O_H2O + 3-dehydroshikimate_C7H8O5  (cytosol)
   Genes: Pc16g12160

18. shikimate:NADP+ 3-oxidoreductase, EC 1.1.1.25
   3-dehydroshikimate_C7H8O5 + NADPH_C21H30N7O17P3 => shikimate_C7H10O5 + NADP(+)_C21H28N7O17P3  (cytosol)
   Genes: Pc16g12160

19. prephenate:NADP+ oxidoreductase(decarboxylating), EC 1.3.1.13
   prephenate_C10H10O6 + NADP(+)_C21H28N7O17P3 => NADPH_C21H30N7O17P3 + 3-(4-hydroxyphenyl)pyruvate_C9H8O4 + CO2_CO2  (cytosol)
   Genes: Pc22g20660

20. ATP:shikimate 3-phosphotransferase, EC 2.7.1.71
   shikimate_C7H10O5 + ATP_C10H16N5O13P3 => shikimate 3-phosphate_C7H11O8P + ADP_C10H15N5O10P2  (cytosol)
   Genes: Pc16g12160

21. phosphoenolpyruvate:3-phosphoshikimate 5-O-(1-carboxyvinyl)-transferase, EC 2.5.1.19
   shikimate 3-phosphate_C7H11O8P + phosphoenolpyruvate_C3H5O6P => phosphate_H3O4P + 5-O-(1-carboxyvinyl)-3-phosphoshikimate_C10H13O10P  (cytosol)
   Genes: Pc16g12160

22. 5-O-(1-carboxyvinyl)-3-phosphoshikimate phosphate-lyase (chorismate-forming), EC 4.2.3.5
   5-O-(1-carboxyvinyl)-3-phosphoshikimate_C10H13O10P => phosphate_H3O4P + chorismate_C10H10O6  (cytosol)
   Genes: Pc14g02010

23. chorismate pyruvate-lyase (amino-accepting), EC 4.1.3.27
   chorismate_C10H10O6 + L-glutamine_C5H10N2O3 => pyruvate_C3H4O3 + anthranilate_C7H7NO2 + L-glutamate_C5H9NO4  (cytosol)
   Genes: Pc22g04380 and Pc13g12290

24. N-(5-phospho-D-ribosyl)anthranilate:pyrophosphate phosphoribosyl-transferase, EC 2.4.2.18
   5-phospho-alpha-D-ribose 1-diphosphate_C5H13O14P3 + anthranilate_C7H7NO2 => N-(5-phospho-D-ribosyl)anthranilate_C12H16NO9P + diphosphate_H4O7P2  (cytosol)
   Genes: Pc22g05130 or (Pc22g04380 and Pc13g12290)

25. N-(5-phospho-beta-D-ribosyl)anthranilate ketol-isomerase, EC 5.3.1.24
   N-(5-phospho-D-ribosyl)anthranilate_C12H16NO9P => 1-(2-carboxyphenylamino)-1-deoxy-D-ribulose 5-phosphate_C12H16NO9P  (cytosol)
   Genes: Pc13g12290

26. 1-(2-carboxyphenylamino)-1-deoxy-D-ribulose-5-phosphate carboxy-lyase(cyclizing), EC 4.1.1.48
   1-(2-carboxyphenylamino)-1-deoxy-D-ribulose 5-phosphate_C12H16NO9P => H2O_H2O + 1-(indol-3-yl)glycerol 3-phosphate_C11H14NO6P + CO2_CO2  (cytosol)
   Genes: Pc13g12290

27. N-formyl-L-kynurenine amidohydrolase, EC 3.5.1.9
   H2O_H2O + L-formylkynurenine_C11H12N2O4 => formate_CH2O2 + L-kynurenine_C10H12N2O3  (cytosol)
   Genes: Pc20g04820

28. L-kynurenine hydrolase, EC 3.7.1.3
   H2O_H2O + L-kynurenine_C10H12N2O3 => L-alanine_C3H7NO2 + anthranilate_C7H7NO2  (cytosol)
   Genes: Pc22g11870 or Pc22g20570

29. L-kynurenine:2-oxoglutarate aminotransferase, EC 2.6.1.7
   2-oxoglutarate_C5H6O5 + L-kynurenine_C10H12N2O3 => L-glutamate_C5H9NO4 + 4-(2-Aminophenyl)-2,4-dioxobutanoate_C10H9NO4  (cytosol)
   Genes: Pc22g06360

30. 3-hydroxy-L-kynurenine hydrolase, EC 3.7.1.3
   H2O_H2O + 3-hydroxykynurenine_C10H12N2O4 => L-alanine_C3H7NO2 + 3-hydroxyanthranilate_C7H7NO3  (cytosol)
   Genes: Pc22g11870 or Pc22g20570

31. Indole-3-acetamide amidohydrolase, EC 3.5.1.4
   H2O_H2O + indole-3-acetamide_C10H10N2O => NH3_H3N + indole-3-acetate_C10H9NO2  (cytosol)
   Genes: (((((((Pc20g11140 or Pc20g03630) or Pc16g14240) or Pc16g07590) or Pc21g17090) or Pc21g00910) or Pc12g09880) or Pc12g04430) or Pc21g13220

32. 2-phenylacetamide amidohydrolase, EC 3.5.1.4
   H2O_H2O + 2-phenylacetamide_C8H9NO => phenylacetate_C8H8O2 + NH3_H3N  (cytosol)
   Genes: (((((((Pc20g11140 or Pc20g03630) or Pc16g14240) or Pc16g07590) or Pc21g17090) or Pc21g00910) or Pc12g09880) or Pc12g04430) or Pc21g13220

33. L-serine hydro-lyase [adding 1-C-(indol-3-yl)glycerol 3-phosphate; L-tryptophan and glyceraldehyde-3-phosphate-forming], EC 4.2.1.20
   L-serine_C3H7NO3 + 1-(indol-3-yl)glycerol 3-phosphate_C11H14NO6P => H2O_H2O + D-glyceraldehyde 3-phosphate_C3H7O6P + L-tryptophan_C11H12N2O2  (cytosol)
   Genes: ((Pc21g03590 and Pc22g00910) or Pc22g13470) or (Pc22g04380 and Pc13g12290)

34. L-tryptophan:oxygen 2,3-oxidoreductase (decyclizing), EC 1.13.11.11
   O2_O2 + L-tryptophan_C11H12N2O2 => L-formylkynurenine_C11H12N2O4  (cytosol)
   Genes: (Pc13g15680 or Pc22g11860) or Pc21g12230

35. L-tryptophan decarboxy-lyase, EC 4.1.1.28
   L-tryptophan_C11H12N2O2 => tryptamine_C10H12N2 + CO2_CO2  (cytosol)
   Genes: Pc14g00240

36. chorismate pyruvatemutase, EC 5.4.99.5
   chorismate_C10H10O6 => prephenate_C10H10O6  (cytosol)
   Genes: Pc21g08250

37. prephenate hydro-lyase (decarboxylating; phenylpyruvate-forming), EC 4.2.1.51
   prephenate_C10H10O6 => H2O_H2O + keto-phenylpyruvate_C9H8O3 + CO2_CO2  (cytosol)
   Genes: Pc20g00720

38. L-phenylalanine:oxygen oxidoreductase (decarboxylating), EC 1.11.1.7
   O2_O2 + L-phenylalanine_C9H11NO2 => H2O_H2O + 2-phenylacetamide_C8H9NO + CO2_CO2  (cytosol)
   Genes: Pc12g13740

39. phenylalanine ammonia-lyase, EC 4.3.1.25
   L-phenylalanine_C9H11NO2 => NH3_H3N + cinnamate_C9H8O2  (cytosol)
   Genes: Pc16g03670

40. 2-oxoadipate:lipoamde 2-oxidoreductase(decarboxylating and acceptor-succinylating), EC 1.2.4.2
   lipoamide-[enzyme]_C8H14NOS2R + 2-oxoadipate_C6H8O5 => S-glutaryldihydrolipoamide-[enzyme]_C13H22NO4S2R + CO2_CO2  (mitochondria)
   Genes: Pc22g04770

41. glutaryl-CoA:dihydrolipoamide S-succinyltransferase, EC 2.3.1.61
   coenzyme A_C21H36N7O16P3S + S-glutaryldihydrolipoamide-[enzyme]_C13H22NO4S2R => glutaryl-CoA_C26H42N7O19P3S + dihydrolipoamide-[enzyme]_C8H16NOS2R  (mitochondria)
   Genes: Pc20g08570

42. glutaryl-CoA:(acceptor) 2,3-oxidoreductase (decarboxylating), EC 1.3.99.7
   glutaryl-CoA_C26H42N7O19P3S + FAD_C27H33N9O15P2 => FADH2_C27H35N9O15P2 + crotonoyl-CoA_C25H40N7O17P3S + CO2_CO2  (mitochondria)
   Genes: Pc20g07920

43. (S)-3-hydroxybutanoyl-CoA hydro-lyase, EC 4.2.1.17
   H2O_H2O + crotonoyl-CoA_C25H40N7O17P3S => 3-hydroxybutyryl-CoA_C25H42N7O18P3S  (mitochondria)
   Genes: Pc22g21270 or Pc22g20810

44. phenylethylalcohol:NAD+ oxidoreductase, EC 1.1.1.90
   2-phenylethanol_C8H10O + NAD(+)_C21H27N7O14P2 <=> NADH_C21H29N7O14P2 + phenylacetaldehyde_C8H8O  (mitochondria)
   Genes: Pc21g09380

45. hydrogen-peroxide:hydrogen-peroxide oxidoreductase, EC 1.11.1.6
   2 H2O2_H2O2 => O2_O2 + 2 H2O_H2O  (extracellular)
   Genes: (Pc20g06360 or Pc16g11860) or Pc13g06280

46. hydrogen-peroxide:hydrogen-peroxide oxidoreductase, EC 1.11.1.6
   2 H2O2_H2O2 => 2 H2O_H2O + O2_O2  (mitochondria)
   Genes: (Pc20g06360 or Pc16g11860) or Pc13g06280

47. L-kynurenine,NADPH:oxygen oxidoreductase (3-hydroxylating), EC 1.14.13.9
   L-kynurenine_C10H12N2O3 + NADPH_C21H30N7O17P3 + O2_O2 => NADP(+)_C21H28N7O17P3 + H2O_H2O + 3-hydroxykynurenine_C10H12N2O4  (mitochondria)
   Genes: Pc18g05760

48. hydrogen-peroxide:hydrogen-peroxide oxidoreductase, EC 1.11.1.6
   2 H2O2_H2O2 => 2 H2O_H2O + O2_O2  (peroxisome)
   Genes: (((Pc20g06360 or Pc16g07060) or Pc16g11860) or Pc22g21240) or Pc13g06280